Organism: Rattus norvegicus
Source: CORUM
Purification: electrophoretic mobility supershift assay; coimmunoprecipitation
Reference: PMID 12855701

Subunits (4):
- Elavl1 (ELAV like RNA binding protein 1): ELAV-like protein 1
- Hnrnpu (heterogeneous nuclear ribonucleoprotein U): Heterogeneous nuclear ribonucleoprotein U
- Tia1 (TIA1 cytotoxic granule-associated RNA binding protein): Protein Tia1
- Tial1 (Tia1 cytotoxic granule-associated RNA binding protein-like 1): Protein Tial1

Complex: HuR-Tia1-Tiar-Hrnpu complex
HuR, TIA-1, TIAR, and hnRNP U bind the first 60 nucleotides of the 3'-UTR of murine COX-2.
Functions: RNA biosynthetic process; RNA binding
